An enzyme

Reaction
- terpentedienyl diphosphate = terpentetriene + diphosphate

Reactions in KEGG
- Terpentedienyl diphosphate <=> Terpentetriene + Diphosphate (R09684)

Substrates
- terpentedienyl diphosphate

Products
- terpentetriene; diphosphate

Pathways
- Biosynthesis of various antibiotics (map00998)
- Metabolic pathways (map01100)
- Biosynthesis of secondary metabolites (map01110)

The enzyme described above: terpentetriene synthase
EC 4.2.3.36
Class: Lyases > Carbon-oxygen lyases > Acting on phosphates
Systematic name: terpentedienyl-diphosphate diphosphate-lyase (terpentetriene-forming)
Also called: Cyc2 (ambiguous)

Comment
- Requires Mg2+ for maximal activity but can use Mn2+, Fe2+ or Co2+ to a lesser extent [2]. Following on from EC 5.5.1.15, terpentedienyl-diphosphate synthase, this enzyme completes the transformation of geranylgeranyl diphosphate (GGDP) into terpentetriene, which is a precursor of the diterpenoid antibiotic terpentecin. Farnesyl diphosphate can also act as a substrate.

Orthologs
- terpentetriene synthase (cyc2, K19834)

History
- EC 4.2.3.36 created 2008

References
- Dairi T et al. Eubacterial diterpene cyclase genes essential for production of the isoprenoid antibiotic terpentecin. J Bacteriol 183:6085-94 (2001) PMID:11567009
- Hamano Y et al. Functional analysis of eubacterial diterpene cyclases responsible for biosynthesis of a diterpene antibiotic, terpentecin. J Biol Chem 277:37098-104 (2002) PMID:12138123
- Eguchi T et al. A new approach for the investigation of isoprenoid biosynthesis featuring pathway switching, deuterium hyperlabeling, and 1H NMR spectroscopy. The reaction mechanism of a novel streptomyces diterpene cyclase. J Org Chem 68:5433-8 (2003) PMID:12839434
